Reaction: S-Adenosyl-L-methionine + N-Acetyl-S-trans,trans-farnesyl-L-cysteine <-> S-Adenosyl-L-homocysteine + N-Acetyl-S-trans,trans-farnesyl-L-cysteine methyl ester (SABIO-RK)
MetaNetX Reaction: MNXR131143

Arabidopsis thaliana: protein-S-isoprenylcysteine O-methyltransferase (EC 2.1.1.100), ICMTB (Q93W54). Source: Prenylcysteine alpha-carboxyl methyltransferase expression and function in Arabidopsis thaliana (PMID 12472689).
  - S-Adenosyl-L-methionine + N-Acetyl-S-trans,trans-farnesyl-L-cysteine => N-Acetyl-S-trans,trans-farnesyl-L-cysteine methyl ester + S-Adenosyl-L-homocysteine; tissue seedling; rate law Michaelis-Menten; recombinant; pH 7, 30 °C; Km(N-Acetyl-S-trans,trans-farnesyl-L-cysteine) 5e-06 ± 0 M, concentration(unknown compound) 1.2 mg/ml, Vmax 3.667e-09 ± 9.333e-10 mol s^-1 g^-1, concentration(S-Adenosyl-L-homocysteine) 2.4e-05 M, concentration(N-Acetyl-S-trans,trans-farnesyl-L-cysteine) 0 to 5e-05 M
  - S-Adenosyl-L-methionine + N-Acetyl-S-trans,trans-farnesyl-L-cysteine => S-Adenosyl-L-homocysteine + N-Acetyl-S-trans,trans-farnesyl-L-cysteine methyl ester; tissue seedling; inhibited by Farnesylthioacetic acid
Arabidopsis thaliana: protein-S-isoprenylcysteine O-methyltransferase (EC 2.1.1.100), ICMTA (Q9FMW9). Source: Prenylcysteine alpha-carboxyl methyltransferase expression and function in Arabidopsis thaliana (PMID 12472689).
  - S-Adenosyl-L-methionine + N-Acetyl-S-trans,trans-farnesyl-L-cysteine => N-Acetyl-S-trans,trans-farnesyl-L-cysteine methyl ester + S-Adenosyl-L-homocysteine; tissue seedling; rate law Michaelis-Menten; recombinant; pH 7, 30 °C; concentration(unknown compound) 1.2 mg/ml, Vmax 8.333e-11 ± 1.833e-11 mol s^-1 g^-1, concentration(S-Adenosyl-L-homocysteine) 2.4e-05 M, concentration(N-Acetyl-S-trans,trans-farnesyl-L-cysteine) 0 to 0.0001 M, Km(N-Acetyl-S-trans,trans-farnesyl-L-cysteine) 2.27e-05 ± 3.7e-06 M
  - S-Adenosyl-L-methionine + N-Acetyl-S-trans,trans-farnesyl-L-cysteine => N-Acetyl-S-trans,trans-farnesyl-L-cysteine methyl ester + S-Adenosyl-L-homocysteine; tissue seedling; inhibited by Farnesylthioacetic acid
Bos taurus: protein-S-isoprenylcysteine O-methyltransferase (EC 2.1.1.100). Source: Kinetic mechanism of isoprenylated protein methyltransferase (PMID 1577795).
  - N-Acetyl-S-trans,trans-farnesyl-L-cysteine + S-Adenosyl-L-methionine => S-Adenosyl-L-homocysteine + N-Acetyl-S-trans,trans-farnesyl-L-cysteine methyl ester; tissue retina; inhibited by all-trans-Farnesylthioacetic acid; rate law Competitive inhibition; pH 7.4, 37 °C; concentration(all-trans-Farnesylthioacetic acid) 0 to 2e-06 M, Ki(all-trans-Farnesylthioacetic acid) 1.21e-06 M, concentration(unknown compound) 0.5 mg/ml, concentration(S-Adenosyl-L-methionine) 1.067e-05 M, Km(N-Acetyl-S-trans,trans-farnesyl-L-cysteine) 2.02e-05 M, concentration(N-Acetyl-S-trans,trans-farnesyl-L-cysteine) 2e-06 to 0.0001 M
  - N-Acetyl-S-trans,trans-farnesyl-L-cysteine + S-Adenosyl-L-methionine => S-Adenosyl-L-homocysteine + N-Acetyl-S-trans,trans-farnesyl-L-cysteine methyl ester; tissue retina; rate law Ordered Bi Bi; pH 7.4, 37 °C; Km(N-Acetyl-S-trans,trans-farnesyl-L-cysteine) 2.02e-05 M, concentration(S-Adenosyl-L-methionine) 1.067e-05 M, concentration(N-Acetyl-S-trans,trans-farnesyl-L-cysteine) 2e-06 to 0.0001 M
  - S-Adenosyl-L-methionine + N-Acetyl-S-trans,trans-farnesyl-L-cysteine => S-Adenosyl-L-homocysteine + N-Acetyl-S-trans,trans-farnesyl-L-cysteine methyl ester; tissue retina; rate law Mixed product inhibition; pH 7.4, 37 °C; concentration(S-Adenosyl-L-methionine) 1.067e-05 M, concentration(N-Acetyl-S-trans,trans-farnesyl-L-cysteine) 5e-06 to 0.0001 M, Ki(S-Adenosyl-L-homocysteine) 3.26e-06 M, concentration(S-Adenosyl-L-homocysteine) 0 to 1e-05 M
  - N-Acetyl-S-trans,trans-farnesyl-L-cysteine + S-Adenosyl-L-methionine => N-Acetyl-S-trans,trans-farnesyl-L-cysteine methyl ester + S-Adenosyl-L-homocysteine; tissue retina; rate law Competitive product inhibition; pH 7.4, 37 °C; concentration(S-Adenosyl-L-methionine) 5e-07 to 5e-06 M, Ki(S-Adenosyl-L-homocysteine) 1.94e-06 M, concentration(S-Adenosyl-L-homocysteine) 0 to 5e-06 M, concentration(N-Acetyl-S-trans,trans-farnesyl-L-cysteine) 5e-05 M
  - S-Adenosyl-L-methionine + N-Acetyl-S-trans,trans-farnesyl-L-cysteine => S-Adenosyl-L-homocysteine + N-Acetyl-S-trans,trans-farnesyl-L-cysteine methyl ester; tissue retina; rate law Mixed product inhibition; pH 7.4, 37 °C; concentration(N-Acetyl-S-trans,trans-farnesyl-L-cysteine methyl ester) 0 to 0.0001 M, concentration(S-Adenosyl-L-methionine) 1.067e-05 M, Ki(N-Acetyl-S-trans,trans-farnesyl-L-cysteine methyl ester) 4.078e-05 M, concentration(N-Acetyl-S-trans,trans-farnesyl-L-cysteine) 2e-06 to 0.0001 M
  - S-Adenosyl-L-methionine + N-Acetyl-S-trans,trans-farnesyl-L-cysteine => S-Adenosyl-L-homocysteine + N-Acetyl-S-trans,trans-farnesyl-L-cysteine methyl ester; tissue retina; rate law Mixed product inhibition; pH 7.4, 37 °C; concentration(S-Adenosyl-L-methionine) 7.4e-07 to 6.6e-06 M, Ki(N-Acetyl-S-trans,trans-farnesyl-L-cysteine methyl ester) 7.34e-05 M, concentration(N-Acetyl-S-trans,trans-farnesyl-L-cysteine) 5e-05 M, concentration(N-Acetyl-S-trans,trans-farnesyl-L-cysteine methyl ester) 0 to 0.0001 M
Bos taurus: protein-S-isoprenylcysteine O-methyltransferase (EC 2.1.1.100). Source: Prenylated protein methyltransferases do not distinguish between farnesylated and geranylgeranylated substrates (PMID 1622400).
  - S-Adenosyl-L-methionine + N-Acetyl-S-trans,trans-farnesyl-L-cysteine => N-Acetyl-S-trans,trans-farnesyl-L-cysteine methyl ester + S-Adenosyl-L-homocysteine; tissue retinal rod; rate law Michaelis-Menten; pH 7.4, 37 °C; Km(N-Acetyl-S-trans,trans-farnesyl-L-cysteine) 2.23e-05 ± 2.9e-06 M, concentration(S-Adenosyl-L-methionine) 1e-05 M, concentration(N-Acetyl-S-trans,trans-farnesyl-L-cysteine) 0 to 0.0005 M, Vmax 3.233e-10 ± 1e-11 mol s^-1 g^-1, concentration(unknown compound) 0.5 mg/ml
  - N-Acetyl-S-trans,trans-farnesyl-L-cysteine + S-Adenosyl-L-methionine => S-Adenosyl-L-homocysteine + N-Acetyl-S-trans,trans-farnesyl-L-cysteine methyl ester; tissue retinal rod; inhibited by N-Acetyl-S-all-trans-geranylgeranyl-L-cysteine; rate law Competitive inhibition; pH 7.4, 37 °C; concentration(N-Acetyl-S-all-trans-geranylgeranyl-L-cysteine) 0 to 0.0001 M, Ki(N-Acetyl-S-all-trans-geranylgeranyl-L-cysteine) 2.34e-05 ± 9e-07 M, concentration(unknown compound) 0.5 mg/ml, concentration(S-Adenosyl-L-methionine) 1e-05 M, concentration(N-Acetyl-S-trans,trans-farnesyl-L-cysteine) 0 to 0.0005 M
  - N-Acetyl-S-trans,trans-farnesyl-L-cysteine + S-Adenosyl-L-methionine => N-Acetyl-S-trans,trans-farnesyl-L-cysteine methyl ester + S-Adenosyl-L-homocysteine; tissue retinal rod; inhibited by S-(Geranylgeranyl-2-thio)acetic acid; rate law Inhibition; pH 7.4, 37 °C; concentration(S-(Geranylgeranyl-2-thio)acetic acid) 0 to 2e-05 M, concentration(S-Adenosyl-L-methionine) 1e-05 M, concentration(unknown compound) 0.5 mg/ml, concentration(N-Acetyl-S-trans,trans-farnesyl-L-cysteine) 0 to 0.0005 M, Ki(S-(Geranylgeranyl-2-thio)acetic acid) 3.9e-06 ± 7e-07 M
  - N-Acetyl-S-trans,trans-farnesyl-L-cysteine + S-Adenosyl-L-methionine => S-Adenosyl-L-homocysteine + N-Acetyl-S-trans,trans-farnesyl-L-cysteine methyl ester; tissue retinal rod; rate law Michaelis-Menten; pH 7.4, 37 °C; concentration(N-Acetyl-S-trans,trans-farnesyl-L-cysteine) 0.0002 M, Km(S-Adenosyl-L-methionine) 2e-06 ± 2e-07 M, concentration(unknown compound) 0.5 mg/ml, concentration(S-Adenosyl-L-methionine) 0 to 1.5e-05 M, Vmax 4.217e-10 ± 1e-11 mol s^-1 g^-1
Homo sapiens: protein-S-isoprenylcysteine O-methyltransferase (EC 2.1.1.100).
  - N-Acetyl-S-trans,trans-farnesyl-L-cysteine + S-Adenosyl-L-methionine => S-Adenosyl-L-homocysteine + N-Acetyl-S-trans,trans-farnesyl-L-cysteine methyl ester; rate law Competitive inhibition; pH 8, 37 °C; concentration(S-Adenosyl-L-methionine) 1e-07 to 1e-05 M, Ki(5'-Deoxy-5'-(methylthio)adenosine) 0.00395 M, concentration(N-Acetyl-S-trans,trans-farnesyl-L-cysteine) 0.0001 M, concentration(5'-Deoxy-5'-(methylthio)adenosine) 0.01 M
Homo sapiens: protein-S-isoprenylcysteine O-methyltransferase (EC 2.1.1.100), ICMT (O60725). Source: Characterization of a plasma membrane-associated prenylcysteine-directed alpha carboxyl methyltransferase in human neutrophils (PMID 8288614).
  - S-Adenosyl-L-methionine + N-Acetyl-S-trans,trans-farnesyl-L-cysteine => N-Acetyl-S-trans,trans-farnesyl-L-cysteine methyl ester + S-Adenosyl-L-homocysteine; tissue neutrophil; rate law Michaelis-Menten; pH 8, 37 °C; Km(N-Acetyl-S-trans,trans-farnesyl-L-cysteine) 1.16e-05 ± 4.6e-06 M, concentration(S-Adenosyl-L-methionine) 1.5e-05 M, concentration(N-Acetyl-S-trans,trans-farnesyl-L-cysteine) 1e-06 to 0.0001 M, Vmax 2.733e-10 ± 5.667e-11 mol s^-1 g^-1
  - S-Adenosyl-L-methionine + N-Acetyl-S-trans,trans-farnesyl-L-cysteine => S-Adenosyl-L-homocysteine + N-Acetyl-S-trans,trans-farnesyl-L-cysteine methyl ester; tissue neutrophil; rate law Competitive product inhibition; pH 8, 37 °C; Ki(S-Adenosyl-L-homocysteine) 1.57e-06 M, concentration(S-Adenosyl-L-methionine) 1e-07 to 1e-05 M, concentration(N-Acetyl-S-trans,trans-farnesyl-L-cysteine) 0.0001 M, concentration(S-Adenosyl-L-homocysteine) 1e-06 M
  - N-Acetyl-S-trans,trans-farnesyl-L-cysteine + S-Adenosyl-L-methionine => N-Acetyl-S-trans,trans-farnesyl-L-cysteine methyl ester + S-Adenosyl-L-homocysteine; tissue neutrophil; inhibited by Sinefungin; rate law Competitive inhibition; pH 8, 37 °C; concentration(S-Adenosyl-L-methionine) 1e-07 to 1e-05 M, Ki(Sinefungin) 7e-08 M, concentration(Sinefungin) 1e-08 M, concentration(N-Acetyl-S-trans,trans-farnesyl-L-cysteine) 0.0001 M
  - S-Adenosyl-L-methionine + N-Acetyl-S-trans,trans-farnesyl-L-cysteine => S-Adenosyl-L-homocysteine + N-Acetyl-S-trans,trans-farnesyl-L-cysteine methyl ester; tissue neutrophil; rate law Michaelis-Menten; pH 8, 37 °C; concentration(N-Acetyl-S-trans,trans-farnesyl-L-cysteine) 0.0001 M, concentration(S-Adenosyl-L-methionine) 1e-07 to 1e-05 M, Km(S-Adenosyl-L-methionine) 1.3e-06 M, Vmax 2.367e-10 mol s^-1 g^-1
Mus musculus: protein-S-isoprenylcysteine O-methyltransferase (EC 2.1.1.100), Icmt (Q9EQK7). Source: Effects of farnesylcysteine analogs on protein carboxyl methylation and signal transduction (PMID 1939182).
  - N-Acetyl-S-trans,trans-farnesyl-L-cysteine + S-Adenosyl-L-methionine => S-Adenosyl-L-homocysteine + N-Acetyl-S-trans,trans-farnesyl-L-cysteine methyl ester; tissue brain; rate law Michaelis-Menten; pH 7.9, 37 °C; concentration(S-Adenosyl-L-methionine) 1e-05 M, Km(N-Acetyl-S-trans,trans-farnesyl-L-cysteine) 2e-05 M, Vmax 1.333e-10 mol s^-1 g^-1
  - N-Acetyl-S-trans,trans-farnesyl-L-cysteine + S-Adenosyl-L-methionine => N-Acetyl-S-trans,trans-farnesyl-L-cysteine methyl ester + S-Adenosyl-L-homocysteine; tissue brain; rate law Michaelis-Menten; pH 7.9, 37 °C; concentration(S-Adenosyl-L-methionine) 0 to 1e-05 M, Km(S-Adenosyl-L-methionine) 2e-06 M
Nicotiana tabacum: protein-S-isoprenylcysteine O-methyltransferase (EC 2.1.1.100). Source: Prenylcysteine alpha-carboxyl methyltransferase in suspension-cultured tobacco cells (PMID 9733531).
  - S-Adenosyl-L-methionine + N-Acetyl-S-trans,trans-farnesyl-L-cysteine => N-Acetyl-S-trans,trans-farnesyl-L-cysteine methyl ester + S-Adenosyl-L-homocysteine; tissue cell suspension culture; rate law Michaelis-Menten; pH 7, 30 °C; Vmax 2.833e-11 mol s^-1 g^-1, concentration(unknown compound) 2 mg/ml, concentration(N-Acetyl-S-trans,trans-farnesyl-L-cysteine) 0 to 0.0004 M, concentration(S-Adenosyl-L-methionine) 2.4e-05 M, Km(N-Acetyl-S-trans,trans-farnesyl-L-cysteine) 7.3e-05 M